7 reactions in ModelSEED biochemistry, ordered through shared intermediates.

1. H2O + 2,4-Dimethylphenol + Acceptor <=> Donor-H2 + 4-hydroxy-3-methylbenzyl alcohol
  unnamed reaction, rxn44950
2. Acceptor + 4-hydroxy-3-methylbenzyl alcohol <=> Donor-H2 + 4-hydroxy-3-methylbenzaldehyde
  unnamed reaction, rxn43325
3. H2O + NADP + 4-hydroxy-3-methylbenzaldehyde => NADPH + 2 H+ + 4-hydroxy-3-methylbenzoate
  unnamed reaction, rxn43127; EC 1.2.1.96; dG'0 -8.5 +/- 0.4 kcal/mol (eQuilibrator)
4. NADPH + O2 + H+ + 4-hydroxy-3-methylbenzoate => H2O + NADP + 4-hydroxy-3-(hydroxymethyl)-benzoate
  unnamed reaction, rxn40810; EC 1.14.13.M11
5. Acceptor + 4-hydroxy-3-(hydroxymethyl)-benzoate <=> Donor-H2 + 3-formyl-4-hydroxybenzoate
  unnamed reaction, rxn46631
6. H2O + NAD + 3-formyl-4-hydroxybenzoate => NADH + 2 H+ + 4-hydroxyisophthalate
  unnamed reaction, rxn44529; dG'0 -8.9 +/- 0.4 kcal/mol (eQuilibrator)
7. NADPH + O2 + 2 H+ + 4-hydroxyisophthalate => H2O + NADP + CO2 + Protocatechuate
  unnamed reaction, rxn42482

The MetaCyc pathway above is 2,4-xylenol degradation to protocatechuate.
Classes: Toluene Degradation; Aromatic Compound Degradation; Degradation/Utilization/Assimilation